Automatic matches of the figure's words to Homo sapiens gene names (unchecked): RHO, PDK1, MTOR

Caption: TGF-β signaling pathway: smad-dependent and non-smad-dependent mechanisms
Paper: TGF-β inhibitors: the future for prevention and treatment of liver fibrosis?. Weili Wang, et al. Front Immunol. 2025;16(NA). PMC12245701, F2
Pathway figure: TGFB inhibitors: the future for prevention and treatment of liver fibrosis?
